A compound

Properties:
  Formula: C16H20N2O5S
  Exact mass: 352.1093
  Mol weight: 352.41

Reactions:
  Penicillin G + H2O <=> this compound (R04318, EC 3.5.2.6)

Name of this compound: Benzylpenicilloic acid
KEGG compound C16672

Cross-references:
  PubChem: 51090995
  ChEBI: 61222
  PDB-CCD: PNK[PDBj]
  J-GLOBAL: J409.386K
